MNXR173586: R08781

Reaction: S-adenosyl-L-homocysteine + H(+) + ubiquinone-2 = S-adenosyl-L-methionine + 2-Polyprenyl-3-methyl-5-hydroxy-6-methoxy-1,4-benzoquinone
Mass and charge balanced.
Compounds:
- S-adenosyl-L-homocysteine (MNXM1102167; chebi:57856), C14H20N6O5S, charge 0, SMILES NC1=NC=NC2=C1N=CN2[C@@H]1O[C@H](CSCC[C@H]([NH3+])C(=O)[O-])[C@@H](O)[C@H]1O
- H(+) (MNXM1; mnx:PROTON), H, charge 1, SMILES [H+]
- ubiquinone-2 (MNXM723089; chebi:46372), C19H26O4, charge 0, SMILES COC1=C(OC)C(=O)C(C/C=C(\C)CCC=C(C)C)=C(C)C1=O
- S-adenosyl-L-methionine (MNXM1363767; chebi:59789), C15H23N6O5S, charge 1, SMILES C[S+](CC[C@H]([NH3+])C(=O)[O-])C[C@H]1O[C@@H](N2C=NC3=C2N=CN=C3N)[C@H](O)[C@@H]1O
- 2-Polyprenyl-3-methyl-5-hydroxy-6-methoxy-1,4-benzoquinone (MNXM736932; hmdb:HMDB0060352), C18H24O4, charge 0, SMILES COC1=C(O)C(=O)C(C)=C(C/C=C(\C)CCC=C(C)C)C1=O
EC numbers: 2.1.1.114 (polyprenyldihydroxybenzoate methyltransferase); 2.1.1.64 (3-demethylubiquinol 3-O-methyltransferase)

The same reaction in each source database:
- ModelSEED rxn15785 (R08781): S-Adenosyl-L-methionine + 2-Polyprenyl-3-methyl-5-hydroxy-6-methoxy-1,4-benzoquinone = S-Adenosyl-homocysteine + Q
